Casini2022 - Methanothermobacter marburgensis Marburg (BioModels MODEL2211290003): Amino Acids (Phenylalanine, Tyrosine)
Organism: Methanothermobacter marburgensis str. Marburg
1 reaction and 1 gene.

reaction | equation | compartment | EC | gene rule | PMID
CHORM: AroQ: Chorismate mutase | Chorismate → Prephenate | cytosol | 5.4.99.5 | ISG34_05900 | -